# 4'-phosphopantetheinyl transferase entD (entD, b0583, UniProt P19925); also called Enterobactin synthase component D, Enterochelin synthase D

Organism: Escherichia coli K-12 MG1655
EC: 2.7.8.-
General function: Involved in magnesium ion binding
Specific function: Catalyzes the transfer of the 4'-phosphopantetheine moiety from coenzyme A to apo-domains of both entB (an ArCP domain) and entF (a PCP domain). Plays an essential role in the assembly of the enterobactin

## Reactions
6 Adenosine triphosphate + 3 L-Serine + 3 2,3-Dihydroxybenzoic acid => 6 Adenosine monophosphate + enterobactin + 6 Pyrophosphate + 3 Hydrogen ion

## Pathways
Biosynthesis of siderophore group nonribosomal peptides (PW000760); Biosynthesis of siderophore group nonribosomal peptides (ec01053)

## Metabolites
(2,3-Dihydroxybenzoyl)adenylic acid; 2,3-Dihydroxybenzoic acid; Adenosine 3',5'-diphosphate; Adenosine monophosphate; Adenosine triphosphate; Enterochelin; Hydrogen ion; L-Serine; L-Seryl-AMP

## Gene Ontology
Component: enterobactin synthetase complex; macromolecular complex; protein complex
Function: binding; catalytic activity; cation binding; holo-[acyl-carrier-protein] synthase activity; ion binding; magnesium ion binding; metal ion binding; phosphotransferase activity, for other substituted phosphate groups; transferase activity; transferase activity, transferring phosphorus-containing groups
Process: biosynthetic process; cellular aromatic compound metabolic process; cellular metabolic process; enterobactin biosynthetic process; enterobactin metabolic process; macromolecule biosynthetic process; metabolic process

## References
PMID 2526281, PMID 9278503, PMID 2533240, PMID 9214294, PMID 16738553, PMID 8939709, PMID 8905232